Subunit: TRAPPC4
Organism: Homo sapiens

Complexes listed under this subunit:
- TRAPPC4 x2 [PDB; PDB:2zmv]
- TRAPPC3, TRAPPC6A, TRAPPC2, TRAPPC5, TRAPPC4, TRAPPC1 [KEGG-MEDICUS]
- TRAPPC3, TRAPPC2, TRAPPC6B, TRAPPC5, TRAPPC4, TRAPPC1 [KEGG-MEDICUS]
- TRAPPC3, TRAPPC6A, TRAPPC2B, TRAPPC5, TRAPPC4, TRAPPC1 [KEGG-MEDICUS]
- TRAPPC3, TRAPPC2B, TRAPPC6B, TRAPPC5, TRAPPC4, TRAPPC1 [KEGG-MEDICUS]
- HT_DM_Cluster262: TRAPPC3, TRAPPC3L, TRAPPC4, TRAPPC1 [Compleat; PMID 22036573]
- TRAPP complex: TRAPPC3, TRAPPC6A, TRAPPC2B, TRAPPC10, TRAPPC3L, TRAPPC6B, TRAPPC5, TRAPPC4, TRAPPC8, TRAPPC1 [Compleat; PMID 10727015]
- TRAPP complex: TRAPPC3, TRAPPC6A, TRAPPC2, TRAPPC10, TRAPPC3L, TRAPPC11, TRAPPC6B, TRAPPC5, TRAPPC12, TRAPPC9, TRAPPC2L, TRAPPC4, TRAPPC8, TRAPPC1 [CORUM; PMID 21525244]
- TRAPP III complex, TRAPPC2 variant: TRAPPC3, TRAPPC6A, TRAPPC2, TRAPPC11, TRAPPC5, TRAPPC12, TRAPPC2L, TRAPPC4, TRAPPC8, TRAPPC1 [ComplexPortal, hu.MAP; PMID 14755292, 24917561, 27066478; PDB:2c0j]
- TRAPP II complex, TRAPPC2 variant: TRAPPC13, TRAPPC3, TRAPPC2, TRAPPC10, TRAPPC6B, TRAPPC5, TRAPPC9, TRAPPC2L, TRAPPC4, TRAPPC1 [ComplexPortal; PMID 14755292, 24917561, 27066478; PDB:3KXC, PDB:2CFH]
- TRAPP III complex, TRAPPC2B variant: TRAPPC3, TRAPPC6A, TRAPPC2B, TRAPPC11, TRAPPC5, TRAPPC12, TRAPPC2L, TRAPPC4, TRAPPC8, TRAPPC1 [ComplexPortal, hu.MAP; PMID 14755292, 24917561, 27066478; PDB:2c0j]
- TRAPP II complex, TRAPPC2B variant: TRAPPC13, TRAPPC3, TRAPPC2B, TRAPPC10, TRAPPC6B, TRAPPC5, TRAPPC9, TRAPPC2L, TRAPPC4, TRAPPC1 [ComplexPortal; PMID 14755292, 24917561, 27066478; PDB:3KXC, PDB:2CFH]